enviPath rule Benzylsuccinyl-CoA derivative > E-Phenylitaconyl-CoA derivative: [#8-:15]-[#6:11](=[O:14])-[#6:3]-[#6:2]([H])(-[#6:1]([H])([H])-[c:4]1[c:6][c:7][c:8][c:9][c:10]1)-[#6:5](-[#8-:13])=[O:12]>>[#8-:15]-[#6:11](=[O:14])-[#6:3]\[#6:2](=[#6:1]/[c:4]1[c:10][c:9][c:8][c:7][c:6]1)-[#6:5](-[#8-:13])=[O:12]

[#8-:15]-[#6:11](=[O:14])-[#6:3]-[#6:2]([H])(-[#6:1]([H])([H])-[c:4]1[c:6][c:7][c:8][c:9][c:10]1)-[#6:5](-[#8-:13])=[O:12]
[#8-:15]-[#6:11](=[O:14])-[#6:3]\[#6:2](=[#6:1]/[c:4]1[c:10][c:9][c:8][c:7][c:6]1)-[#6:5](-[#8-:13])=[O:12]